ITPR1 (Homo sapiens): relations recorded in Comparative Toxicogenomics Database
Pathway Commons computed the links between genes from records about chemicals. Many just mean that two genes share a chemical or a treatment in the cited papers.

ITPR1 changes the state of ALG2 [PMID 17241155, 18997320]; ALOX5 [PMID 7577949, 17241155]; ALPP [PMID 16815919, 17241155]; ANXA5 [PMID 11578147, 16076491, 17241155]; AOC1 [PMID 12072962, 17241155]; BID [PMID 17241155, 19284563]; CALM1 [PMID 1693919, 6122609, 7407067, 7525588, 7526403, 7678445 and 23 more]; CAPN1 [PMID 17241155, 31398423]; CASR [PMID 17241155]; CDK5R1 [PMID 17241155, 18242949]; CP [PMID 17241155, 17242517]; F8 [PMID 11513607, 17241155]; GABBR1 [PMID 15627515, 17241155]; GABBR2 [PMID 15627515, 17241155]; GAST [PMID 9277405, 17241155]; IL1B [PMID 17241155, 21320518]; IL2 [PMID 17241155, 21320518]; ITGB1BP2 [PMID 17241155, 23184943]; ITIH1 [PMID 16768462, 17241155]; ITIH2 [PMID 16768462, 17241155]; MARCO [PMID 17241155, 18836211]; MGP [PMID 17241155, 18369157]; MMP2 [PMID 17241155, 22314268]; MMP9 [PMID 17241155, 22314268]; OCLN [PMID 11054866, 17241155].
ITPR1 changes the state of PCDH19 [PMID 17241155, 18469813]; PRL [PMID 6197504, 17241155]; PRLR [PMID 6197504, 17241155]; PTK2 [PMID 10640419, 11054866, 17241155, 29803841]; RYR1 [PMID 15381065, 15628869, 17241155]; S100A13 [PMID 16766622, 17241155]; S100A2 [PMID 17239974, 17241155]; S100A8 [PMID 17050004, 17241155]; S100A9 [PMID 17050004, 17241155]; SOD1 [PMID 17241155]; SUGT1 [PMID 17241155, 23184943]; TJP1 [PMID 11054866, 17241155]; TNFAIP6 [PMID 16768462, 17241155]; TNNC1 [PMID 1693919, 10747208, 11413485, 12471263, 15545263, 16920709 and 8 more]; UMOD [PMID 17241155, 35263610]; WNT5A [PMID 17241155, 24658506].
ITPR1 controls expression of NFE2L2 [PMID 33408296].
ITPR1 controls production of Ca ++ [PMID 17241155].
ITPR1 has its expression controlled by EGF [PMID 24758408]; ESR2 [PMID 19426747]; INS; NOG [PMID 27188386]; PIK3CA [PMID 20453058]; TP53 [PMID 15016801].
ITPR1 has its state changed by ADRA1A [PMID 9570190, 33408296]; ADRA1B [PMID 9570190, 33408296]; ADRA1D [PMID 9570190, 33408296]; AHCY [PMID 18487201, 33751715]; AHR [PMID 19574409]; AQP7 [PMID 11972053, 32406909]; AQP9 [PMID 11972053, 19341753, 32406909]; AS3MT [PMID 28537708, 32406909]; BCL2 [PMID 19325567]; CASR [PMID 7874174, 33408296]; CAT [PMID 20691780, 33408296]; CTSL [PMID 23968587, 32406909]; DDC [PMID 11445284, 33751715]; EDN1 [PMID 11911850, 20691780, 33408296]; GH1 [PMID 17311540, 17324600, 33751715]; GSTO1 [PMID 16930657, 32406909]; HRH1 [PMID 32061592]; HTR2B [PMID 15625277, 33408296]; MTHFR [PMID 7647779, 19646848, 33751715]; PNP [PMID 12928150, 19248796, 32406909]; SLCO1B1 [PMID 16479312, 32406909]; TNFSF4 [PMID 19416722, 33408296].
ITPR1 is affected by (-)-demecolcine [PMID 23649840]; 17beta-estradiol [PMID 19167446, 19426747, 20660070, 22574217, 24758408, 31614463]; 1D-myo-inositol 1,4,5-trisphosphate [PMID 13678960, 15343367, 33408296]; 2,3,7,8-tetrachlorodibenzodioxine [PMID 11007951, 19574409, 20106945, 21632981, 26238291, 29704546 and 1 more]; 3-methylcholanthrene [PMID 20348232]; 4,4'-sulfonyldiphenol [PMID 31601247]; 5-fluorouracil; 7,9-dihydro-1H-purine-2,6,8(3H)-trione [PMID 17241155]; Anemoside B4 [PMID 36084722]; Arsenic [PMID 25304211]; Arsenic Trioxide [PMID 27829220]; CGP 52608 [PMID 28238834]; CH-223191 [PMID 29704546]; Copper [PMID 30911355]; Dasatinib [PMID 20579391]; Enterolactone [PMID 19167446]; FR900359 [PMID 37730182]; Glyphosate [PMID 24073338, 31295307]; N(alpha)-methyl-L-tryptophan [PMID 31054353]; O-methyleugenol [PMID 32234424]; Resveratrol [PMID 19167446, 23137833, 23557933]; Vincristine [PMID 23649840]; acetaldehyde [PMID 17241155]; acrolein [PMID 32845096]; actinomycin D [PMID 17241155].
ITPR1 is affected by aflatoxin B1 [PMID 19770486, 20106945, 21632981, 21641981, 22100608, 30157460 and 1 more]; all-trans-retinoic acid [PMID 23724009, 33167477]; aristolochic acid A [PMID 33212167]; arsenite(3-) [PMID 23974009, 32406909]; atrazine [PMID 22378314]; benzo[a]pyrene [PMID 20064835, 20106945, 20127859, 21632981, 21714911, 22228805 and 3 more]; benzo[a]pyrene diol epoxide I [PMID 19150397, 20018196]; bexarotene [PMID 17178900]; bisphenol A [PMID 21932408, 22687993, 29275510, 31601247]; bleomycin A5 [PMID 21040473]; cadmium atom [PMID 10970901]; caffeine [PMID 18444173]; calcitriol [PMID 21592394, 26485663]; chelator [PMID 30911355]; cobalt dichloride [PMID 22941251]; copper(II) sulfate [PMID 19549813]; coumestrol [PMID 19167446]; cycloheximide [PMID 11007951, 17241155]; cypermethrin [PMID 36063984]; dexamethasone [PMID 23137833]; dicrotophos [PMID 28302478]; dorsomorphin [PMID 27188386]; emodin [PMID 16045814]; entinostat [PMID 26272509, 27188386]; ethanol [PMID 17241155, 29800586, 30319688].
ITPR1 is affected by fomepizole [PMID 17241155]; formaldehyde [PMID 23649840]; genistein [PMID 18444173, 18847459]; homocysteine [PMID 33751715]; hydrogen peroxide [PMID 18951874]; linsidomine [PMID 17241155]; metformin [PMID 36764371]; methotrexate [PMID 21678067]; methylmercury chloride [PMID 28001369, 35678294]; nickel atom [PMID 25583101]; ozone [PMID 32845096]; paracetamol [PMID 22230336, 29067470, 33387578]; perfluorononanoic acid [PMID 32588087]; perfluorooctanoic acid [PMID 36326898]; phenobarbital [PMID 19084549]; phorbol 13-acetate 12-myristate [PMID 24073338]; procaine [PMID 32061592]; progesterone [PMID 20660070]; propanal [PMID 26079696]; quercetin [PMID 21632981, 31672514]; ribonucleotide; sarin [PMID 19522546]; silicon dioxide [PMID 25351596]; sodium arsenite [PMID 25879800]; sodium dodecyl sulfate [PMID 31734321].
ITPR1 is affected by succimer [PMID 26378955]; sulindac sulfide [PMID 15767558]; sunitinib [PMID 31533062]; tamoxifen [PMID 19426747]; testosterone [PMID 21592394]; thifluzamide [PMID 33512557]; trichostatin A [PMID 15901671, 24935251, 26272509, 27188386, 28542535]; urethane [PMID 28818685]; valproic acid [PMID 15901671, 23179753, 24383497, 24935251, 25979313, 26272509 and 3 more]; vanillic acid [PMID 36764371]; vorinostat [PMID 27188386]; xestospongin C [PMID 17241155].
ITPR1 is in a complex with AHR; BECN1; ESR1; G3BP1; HSPA9; RORA.